NKX1-2 (Homo sapiens): relations recorded in Comparative Toxicogenomics Database
Gene-to-gene relations here were derived automatically, often by joining two papers through a shared chemical. They need not mean that one gene acts on the other.

NKX1-2 has its expression controlled by TGFB1 [PMID 30165855].
NKX1-2 is affected by 17beta-estradiol [PMID 30165855]; Aflatoxin B2 alpha [PMID 30157460]; Resveratrol [PMID 25311616]; aflatoxin B1 [PMID 30157460]; cisplatin [PMID 27392435]; paracetamol [PMID 22230336]; perfluorohexanesulfonic acid [PMID 25812627]; perfluorononanoic acid [PMID 25812627]; perfluorooctanoic acid [PMID 25812627].